MNXR171246: GDP-mannose:di-myo-inositol-1,3'-phosphate beta-1,2-mannosyltransferase

Reaction: 2 GDP (MNXM1103285) + 2 H(+) (MNXM1) + 2-O-(beta-D-mannosyl-(1->2)-beta-D-mannosyl)-bis(myo-inositol) 1,3'-phosphate (MNXM746900) = 2 GDP-alpha-D-mannose (MNXM1104188) + bis(myo-inositol) 1,3'-phosphate (MNXM18842)
Mass and charge balanced.
Compounds:
- GDP (MNXM1103285; chebi:58189), C10H12N5O11P2, charge -3, SMILES NC1=NC2=C(N=CN2[C@@H]2O[C@H](COP(=O)([O-])OP(=O)([O-])[O-])[C@@H](O)[C@H]2O)C(=O)N1
- H(+) (MNXM1; mnx:PROTON), H, charge 1, SMILES [H+]
- 2-O-(beta-D-mannosyl-(1->2)-beta-D-mannosyl)-bis(myo-inositol) 1,3'-phosphate (MNXM746900; chebi:142887), C24H42O24P, charge -1, SMILES O=P([O-])(O[C@@H]1[C@H](O)[C@H](O)[C@@H](O)[C@H](O)[C@H]1O)O[C@@H]1[C@@H](O)[C@H](O)[C@@H](O)[C@H](O)[C@@H]1O[C@H]1O[C@H](CO)[C@@H](O)[C@H](O)[C@@H]1O[C@H]1O[C@H](CO)[C@@H](O)[C@H](O)[C@@H]1O
- GDP-alpha-D-mannose (MNXM1104188; chebi:57527), C16H23N5O16P2, charge -2, SMILES NC1=NC2=C(N=CN2[C@@H]2O[C@H](COP(=O)([O-])OP(=O)([O-])O[C@H]3O[C@H](CO)[C@@H](O)[C@H](O)[C@@H]3O)[C@@H](O)[C@H]2O)C(=O)N1
- bis(myo-inositol) 1,3'-phosphate (MNXM18842; chebi:142886), C12H22O14P, charge -1, SMILES O=P([O-])(O[C@@H]1[C@H](O)[C@H](O)[C@@H](O)[C@H](O)[C@H]1O)O[C@@H]1[C@@H](O)[C@H](O)[C@@H](O)[C@H](O)[C@@H]1O
EC numbers: 2.4.1.361 (GDP-mannose:di-myo-inositol-1,3'-phosphate beta-1,2-mannosyltransferase)

The same reaction in each source database:
- MetaCyc RXN-19967: 2 GDP-alpha-D-mannose + bis(1L-myo-inositol)-1,3'-phosphate => 2-O-(beta-D-mannosyl-(1->2)-beta-D-mannosyl)-bis(myo-inositol) 1,3'-phosphate + 2 GDP + 2 H+
- Rhea 59076: bis(myo-inositol) 1,3'-phosphate + 2 GDP-alpha-D-mannose = 2-O-(beta-D-mannosyl-(1->2)-beta-D-mannosyl)-bis(myo-inositol) 1,3'-phosphate + 2 GDP + 2 H(+)
